Kdm5c: innate immunity interactions
Curated in InnateDB. Organism: Mus musculus.

- Stat4 interacts with Kdm5c (transcriptional regulation; Kdm5c dna). chromatin immunoprecipitation array, CD4-positive helper T cell, PMID 19710469